Man-P-Dol acts as mannosyl donor for the synthesis of M9-DLO, GPI anchors, and C- and O-mannosylated proteins
Role of Flippases in Protein Glycosylation in the Endoplasmic Reticulum. Jeffrey S. Rush. Lipid Insights. 2015;8(Suppl 1):45-53. PMC4762491, F2

Man-P-Dol acts as mannosyl donor for the synthesis of M9-DLO, GPI anchors, and C- and O-mannosylated proteins. Man-P-Dol is synthesized on the cytosolic monolayer of the ER membrane from GDP-Man and Dol-P and flips (Flippase 2) to the lumenal monolayer where it functions as mannosyl donor for four mannosyltransferases in the DLO pathway and three mannosyltransferases in GPI anchor assembly. At least seven O-mannosyltransferases have been characterized in yeasts and mammals. The number of C-mannosyltransferases remains unknown. Following mannosyl transfer, Dol-P is released and returned to the cytosolic monolayer by Flippase 4.

Candidate Homo sapiens genes, from OCR of the figure and alias matching: DPM2, DPM1, DPM3, SRD5A3, ALG3, GPI
